17beta-hydroxyandrostan-1,3-dione (cpd39193) in ModelSEED biochemistry

formula C19H27O3, charge -1; SMILES C[C@]12CC[C@H]3[C@@H](CC[C@H]4CC(=O)[CH-]C(=O)[C@@]43C)[C@@H]1CC[C@@H]2O; InChIKey GPTTUKBLLAYCOS-DOXLZLGISA-N

Synonyms: 17-hydroxyandrostan-1,3-dione

MetaCyc CPD-23375; ChEBI 157749

Formed in:
- H2O + 17beta-Hydroxy-5alpha-androst-1-en-3-one + Sulfur-Acceptors <=> 3 H+ + Donor-H2 + 17beta-hydroxyandrostan-1,3-dione (rxn55965)
- Sulfur-Acceptors + 1,17beta-dihydroxyandrostan-3-one <=> 3 H+ + Donor-H2 + 17beta-hydroxyandrostan-1,3-dione (rxn55968)
- H2O + 17beta-Hydroxy-5alpha-androst-1-en-3-one + Acceptor <=> Donor-H2 + 17beta-hydroxyandrostan-1,3-dione (rxn58693)
- Acceptor + 1,17beta-dihydroxyandrostan-3-one <=> Donor-H2 + 17beta-hydroxyandrostan-1,3-dione (rxn58891)
Consumed in:
- H2O + 17beta-hydroxyandrostan-1,3-dione => 17-hydroxy-1-oxo-2,3-secoandrostan-3-oate (rxn59737)
- Acceptor + 17beta-hydroxyandrostan-1,3-dione <=> Donor-H2 + 5alpha-androstan-1,3,17-trione (rxn60503)